HSPA1L: innate immunity interactions
Curated in InnateDB. Organism: Homo sapiens.

- Complex of 16 interactors (physical association). pull down, epithelial cell, embryonic kidney cell line, PMID 21827211
- IL7R interacts with HSPA1L (physical association). anti bait coimmunoprecipitation, CD4-positive helper T cell, PMID 20167604